# V-set immunoregulatory receptor
Class: protein
Family: Other immune checkpoint proteins
Genes: human VSIR; mouse Vsir; rat Vsir

Ligands:
- PD-L1/VISTA dual inhibitor P17 (inhibitor, inhibition; pIC50 6.6; human; PMID 39731560)